Safrole
Mus musculus, Comparative Toxicogenomics Database, MeSH D012451

Safrole results in increased expression of mRNA:
- Cyp1a2 (PMID 8722114)
